Causal activity model. Organism: Mus musculus.

1. thiamine transmembrane transporter activity, enabled by Slc19a2 [mutant phenotype: PMID 12393806, PMID 22194418]
   ends in: cytosol [PMID 22194418]
   occurs in: plasma membrane [PMID 22194418]
   part of: thiamine diphosphate biosynthetic process [PMID 8186267]
   provides input for step 3 (Tpk1 thiamine diphosphokinase activity)

2. thiamine transmembrane transporter activity, enabled by Slc19a3 [mutant phenotype: PMID 22194418]
   ends in: cytosol [PMID 22194418]
   occurs in: plasma membrane [PMID 22194418]
   part of: thiamine diphosphate biosynthetic process [PMID 28665968]
   provides input for step 3 (Tpk1 thiamine diphosphokinase activity)

3. thiamine diphosphokinase activity, enabled by Tpk1 [direct assay: PMID 10567383]
   occurs in: cytosol [PMID 8182042]
   part of: thiamine diphosphate biosynthetic process [PMID 10567383]
   provides input for step 4 (Slc25a19 thiamine pyrophosphate transmembrane transporter activity)

4. thiamine pyrophosphate transmembrane transporter activity, enabled by Slc25a19 [direct assay: PMID 17035501]
   ends in: mitochondrial matrix [PMID 17035501]
   occurs in: mitochondrial inner membrane [PMID 17035501]
   part of: thiamine diphosphate biosynthetic process [PMID 17035501, PMID 8186267]

Gene products: Slc19a2, Slc19a3, Slc25a19, Tpk1

Model: Thiamine diphosphate biosynthetic process 1 (Mouse)
Sourced from: gomodel:R-HSA-196819